A model for three pathways of TLS in mammalian cells
Two-polymerase mechanisms dictate error-free and error-prone translesion DNA synthesis in mammals. Sigal Shachar, et al. EMBO J. 2009 Feb 18;28(4):383-393. PMC2646147, F6

A model for three pathways of TLS in mammalian cells. TLS across a TT CPD is rapid and accurate, and occurs most likely by a single DNA polymerase, polη (A). TLS across cisPt-GG and BP-G occurs by a two-polymerase TLS pathway, which is rapid and accurate but delayed, and involves a combination of polζ with either polη or polκ (B). TLS across an AP site occurs by a slow and highly mutagenic TLS pathway, which involves polζ, and most likely an additional DNA polymerase (C). See text for details.

Text mining of the figure suggests these Homo sapiens genes: CPD, AN, POLN, POLK
